HMGB3P30 (Homo sapiens): relations recorded in Comparative Toxicogenomics Database

HMGB3P30 is affected by aldehyde [PMID 25014914]; butanal [PMID 26079696]; pentanal [PMID 26079696]; propanal [PMID 26079696].